Depressed mood
Organism: Homo sapiens
Source: DisGeNet, disease

Members (13):
1. ACE, AVP, CALCA, CHRNA4, CRP, CXCL8, MYD88, PTX3, S100A10, SELP, SLC6A4, TRIM69, TYK2